bfmR regulon
Pseudomonas aeruginosa PAO1, Abasy Atlas

Regulator gene: PA4101, protein BfmR

Activated targets (1):
- PA0691, hypothetical protein: strong evidence

Repressed targets (1):
- rhlR (PA3477), transcriptional regulator RhlR: strong evidence
